CDK10 (Homo sapiens): relations recorded in HumanCyc
These relations were computed from reaction records, so a cited paper may support only one of the underlying steps.

CDK10 catalyses a step that follows the step catalysed by OGA [PMID 11788610].